Pathway figure: Working model of the GCK-3 signaling pathway that functions to regulate CLH-3b activity
Paper: C. elegans STK39/SPAK ortholog-mediated inhibition of ClC anion channel activity is regulated by WNK-independent ERK kinase signaling. Rebecca A. Falin, et al. Am J Physiol Cell Physiol. 2011 Mar;300(3):C624-C635. PMC3063977, F9
Candidate Caenorhabditis elegans genes, from OCR of the figure and alias matching: mek-2, mpk-1, gck-3, gsp-1, gsp-2

Caption: Working model of the GCK-3 signaling pathway that functions to regulate CLH-3b activity. GCK-3 binds to CLH-3b via a canonical Ste20 binding motif and mediates phosphorylation of 2 downstream serine residues. Phosphorylation inhibits CLH-3b activity, and GCK-3 must bind to the channel's cytoplasmic COOH terminus in order for phosphorylation to occur (, ). We postulate that the ERK kinase MPK-1 functions to directly or indirectly activate GCK-3. MEK-2 is a MAP kinase kinase that phosphorylates and activates MPK-1 (). Cell shrinkage activates the pathway via unknown sensors and upstream signaling components. U-0126 inhibits active and inactive MEK-2 (, ) and, thereby, causes constitutive CLH-3b activation under basal conditions (). PD-098095 has been reported to prevent activation of MEK kinases (, ) and has no effect on basal CLH-3b activity but prevents cell shrinkage-induced channel inhibition (). In the C. elegans oocyte, major sperm protein released from sperm induces meiotic maturation via activation of a MEK-2/MPK-1 signaling cascade (). However, as maturation proceeds, activated MPK-1 levels fall rapidly and dramatically (). We postulate that falling MPK-1 levels result in GCK-3 inactivation, leading to dephosphorylation of CLH-3b via the type I phosphatases GSP-1 and GSP-2 (). Subsequent channel activation functions to regulate the timing of sheath cell contractions that mediate ovulation ().
